Sulfate adenylyltransferase subunit 2 (cysD, b2752, UniProt P21156); also called ATP-sulfurylase small subunit, Sulfate adenylate transferase, SAT

Organism: Escherichia coli K-12 MG1655
EC: 2.7.7.4
General function: Involved in catalytic activity
Specific function: ATP + sulfate = diphosphate + adenylyl sulfate

Reactions:
Adenosine triphosphate + Hydrogen ion + Sulfate => Adenosine phosphosulfate + Pyrophosphate

Pathways:
Sulfur metabolism (PW000922); cysteine biosynthesis (PW000800); sulfur metabolism (butanesulfonate) (PW000923); sulfur metabolism (ethanesulfonate) (PW000925); sulfur metabolism (isethionate) (PW000926); sulfur metabolism (methanesulfonate) (PW000927); sulfur metabolism (propanesulfonate) (PW000924)

Metabolites:
Adenosine phosphosulfate; Adenosine triphosphate; Adenylylselenate; Guanosine diphosphate; Guanosine triphosphate; Hydrogen ion; Phosphate; Pyrophosphate; Selenate; Sulfate; Water

Gene Ontology:
Function: adenylyltransferase activity; catalytic activity; nucleotidyltransferase activity; sulfate adenylyltransferase (ATP) activity; sulfate adenylyltransferase activity; transferase activity; transferase activity, transferring phosphorus-containing groups
Process: cellular metabolic process; metabolic process; sulfate reduction; sulfur metabolic process

References:
PMID 9278503, PMID 16738553, PMID 2828368, PMID 1316900, PMID 2185135